Subunit: CDK10
Organism: Homo sapiens

Complexes listed under this subunit:
1. Cyclin M-CDK10 complex: CDK10, CCNQ [ComplexPortal; PMID 14755292]